The role of NOX1, NOX2, and NOX4 in disease models
The NOX toolbox: validating the role of NADPH oxidases in physiology and disease. Sebastian Altenhöfer, et al. Cell Mol Life Sci. 2012 Jul;69(14):2327-2343. PMC3383958, F4

The role of NOX1, NOX2, and NOX4 in disease models. NO, generated by NO-synthases (NOS), activates soluble guanylate cyclase (sGC) by binding to its reduced (Fe2+) heme moiety leading to the formation of cGMP from GTP. cGMP mediates protective effects, e.g. vasodilation and anti-inflammation. This signaling pathway is most likely disturbed by NOX1-derived superoxide (O2−) as shown in Angiotensin II-induced hypertension and spontaneous hypertensive rats (SHR). Superoxide can either directly interact with NO to form peroxynitrite or oxidize the essential NOS cofactor tetrahydrobioapterin (BH4) and thus uncouple NOS. Uncoupled NOS forms superoxide itself (not shown). Further, superoxide can oxidize the Fe2+ heme of sGC. Thereby, sGC becomes insensitive to NO. These mechanisms most likely account, at least in part, for the acute effects of increased NOX1 activity mediating endothelial dysfunction and the chronic effects that are discussed to cause hypertension. NOX2-derived superoxide is a major signaling molecule in innate immunity mediating host defense. NOX4 is unlikely to directly interfere with the NO/cGMP-signaling pathway as it releases hydrogen peroxide (H2O2) and not superoxide. However, in high concentrations, H2O2 causes acute cytotoxicity. This mechanism is suggested to be involved in NOX4-mediated effects after acute ischemic stroke, acute effects of pressure overload in heart, and bleomycin-induced cytotoxicity. The lower chronic activity of NOX4 seems to be involved in angiogenesis and wound healing, and thus rather protective
